Possible Homo sapiens genes, matched automatically to the figure's text: DBP, SLC37A4, PECAM1, ADORA2A, TRAF5, NDUFA13, DBI, A2M, ZFP36, JUNB, GADD45B, PPARD, CPT2, PTK2, LTBP2, GADD45G, SPARC, PRKAR2B, THBS1, RPS6, EIF4E2, AKR7A2

Caption: Ingenuity pathway analysis on NFκB related gene network. Green and red nodes represent repressed and induced genes in androgen-independent prostate samples comparing androgen-dependent prostate samples, respectively.
Paper: Transcription factor and microRNA regulation in androgen-dependent and -independent prostate cancer cells. Guohua Wang, et al. BMC Genomics. 2008;9(Suppl 2):S22-S22. PMC2559887, F3
Pathway figure: Ingenuity pathway analysis on NFKB related gene network
